Type: protein
Organism: Homo sapiens

Targets:
[this protein] up-regulates Differentiation (phenotype) (indirect). PMID 11163226
[this protein] up-regulates the activity of T_cell_activation (phenotype) (indirect). PMID 10358178
[this protein] increases the expression of GPC6 by transcriptional regulation. PMID 21871017
[this protein] increases the expression of IL2 by transcriptional regulation. PMID 10022916
[this protein] increases the expression of IL4 by transcriptional regulation. PMID 8668213
[this protein] increases the expression of IL6 by transcriptional regulation. PMID 17079331
[this protein] increases the expression of MYH7 by transcriptional regulation (indirect). PMID 17111365
[this protein] up-regulates Myotube_hypertrophy (phenotype) by transcriptional regulation (indirect). PMID 14729474
[this protein] increases the expression of PLAUR by transcriptional regulation. PMID 23015147
[this protein] increases the expression of PTGS2 by transcriptional regulation. PMID 21871017

Regulator: NFATC1
Identifier: O95644
Protein name: Nuclear factor of activated T-cells, cytoplasmic 1